Organism: Homo sapiens
Source: CollecTRI
Content: signed transcription factor to target gene interactions collected from curated and text-mined resources

Activated targets (1):
- POMC (proopiomelanocortin): ExTRI, NTNU curated; PMID 11290323, 11447259, 12970370, 14726486, 15695370, 17470519, 21622576

Targets with no sign in the literature, counted as activated by default (1):
- CRH (corticotropin releasing hormone): ExTRI; PMID 17470519

Transcription factor: TBX19 (T-box transcription factor 19)
